Pathway: iron-sulfur cluster biosynthesis
Organism: Colwellia psychrerythraea (strain 34H / ATCC BAA-681) (Vibrio psychroerythus)

Class: Cofactor biosynthesis

Member: Cysteine desulfurase IscS, gene iscS (CPS_1132), UniProt Q486Z0, EC 2.8.1.7
  (sulfur carrier)-H + L-cysteine = (sulfur carrier)-SH + L-alanine [RHEA:43892]
  Cofactors: pyridoxal 5'-phosphate
  Location: Cytoplasm
  Function: Master enzyme that delivers sulfur to a number of partners involved in Fe-S cluster assembly, tRNA modification or cofactor biosynthesis. Catalyzes the removal of elemental sulfur atoms from cysteine to produce alanine. Functions as a sulfur delivery protein for Fe-S cluster synthesis onto IscU, an Fe-S scaffold assembly protein, as well as other S acceptor proteins.
  Evidence for the pathway: by sequence model
